N-methyl-L-alanine:NADP+ oxidoreductase (demethylating, deaminating)
KEGG reaction R01584

Equation
N-Methyl-L-alanine + H2O + NADP+ <=> Pyruvate + Methylamine + NADPH + H+

Compounds
H2O (C00001, H2O)
NADPH (C00005, C21H30N7O17P3)
NADP+ (C00006, C21H29N7O17P3)
Pyruvate (C00022, C3H4O3)
H+ (C00080, H)
Methylamine (C00218, CH5N)
N-Methyl-L-alanine (C02721, C4H9NO2)

Substrate-product pairs
NADPH / NADP+ (RC00001)
Methylamine / N-Methyl-L-alanine (RC00554)
Pyruvate / N-Methyl-L-alanine (RC00581)

Enzymes
N-methylalanine dehydrogenase (EC 1.4.1.17)

Cross-references
RHEA: 21771
